Pathway figure: Beta-Thujaplicin induces autophagic cell death, apoptosis, and cell cycle arrest through ROS-mediated Akt and p38/ERK MAPK signaling in human hepatocellular carcinoma
Paper: β-Thujaplicin induces autophagic cell death, apoptosis, and cell cycle arrest through ROS-mediated Akt and p38/ERK MAPK signaling in human hepatocellular carcinoma. Guangya Zhang, et al. Cell Death Dis. 2019 Apr;10(4):255. PMC6420571, Fig. 6
Possible Homo sapiens genes, matched automatically to the figure's text: CDK7, BCL2, MTOR, PARP1, NDUFA13

Caption: β-Thujaplicin treatment increased the reactive oxygen species (ROS) generation, which subsequently led to inhibition of the Akt-mTOR signaling pathway and activation of p38/ERK MAPK signaling pathway. Consequently, (1) increased expression of LAMP1 and LC3B-II, suggesting that β-Thujaplicin increases autophagosome formation. Furthermore, blocking autophagy can effectively alleviate β-Thujaplicin-induced cell death, while inducing autophagy can aggravate cell death, indicating that β-Thujaplicin has a role in ACD. (2) The increase in cleaved PARP1, cleaved caspase-3, and Bax/Bcl-2 ratio caused activation of the mitochondrial-dependent intrinsic apoptotic pathway. (3) Decreased expression of CDK7, Cyclin D1, and Cyclin A2, and increased expression of p21 caused S-phase arrest. Thus, ROS-mediated p38/ERK MAPKs and the Akt-mTOR signaling pathway was shown to be the underlying mechanism of β-Thujaplicin-induced HCC cell death in this study
